Lipid metabolism pathways map for pecan
Lipid metabolic pathways and the roles of candidate transcription factors identified via lipidomic and transcriptomic analyses at various stages of seed development in Carya illinoinensis. Juan Zhao, et al. BMC Plant Biol. 2026;26(NA). PMC12964838, F10

Lipid metabolism pathways map for pecan. The model diagram of the main fatty acid metabolism pathway and expression analysis of related genes during the development of pecan seed. Accase, acetyl-CoA carboxylase; GPAT, glycerol-3-phosphate acyltransferase; LPAAT, 1-acyl-sn-glycerol-3-phosphate acyltransferase; PAP, phosphatidate phosphatase; DGAT, diacylglycerol acyltransferase; FAD2, oleoyl desaturase; FAD3, linoleoyl desaturase. G-3-P, glycerol-3-phosphate; TAG, triacylglycerol; LPA, lysophosphatidic acid; PA, phosphatidic acid; DAG, diacylglycerol; PC, phosphatidylcholine

Possible Homo sapiens genes, matched automatically to the figure's text: FAS
